Selenocysteinyl-tRNA(Sec) biosynthesis in Streptococcus pyogenes serotype M18 (strain MGAS8232)

Class: Aminoacyl-tRNA biosynthesis

Sub-pathway: L-seryl-tRNA(Sec) from L-serine and tRNA(Sec)
Step 1 of 1: Serine--tRNA ligase, gene serS (spyM18_1814), UniProt Q8NZN7, EC 6.1.1.11
  tRNA(Ser) + L-serine + ATP = L-seryl-tRNA(Ser) + AMP + diphosphate + H(+) [RHEA:12292]
  tRNA(Sec) + L-serine + ATP = L-seryl-tRNA(Sec) + AMP + diphosphate + H(+) [RHEA:42580]
  Location: Cytoplasm
  Evidence for the pathway: by sequence model
